MNXR204986: reaction in the MetaNetX namespace

Reaction: R total Coenzyme A (MNXM1563872) + sn-glycerol 3-phosphate (MNXM66) = CoA (MNXM727276) + Lysophosphatidic acid (homo sapiens) (MNXM734214)
Not balanced or not checked.
Compounds:
- R total Coenzyme A (MNXM1563872; vmhM:Rtotalcoa), C22H31N7O17P3S*, charge -4, SMILES [*]C(=O)SCCNC(=O)CCNC(=O)[C@H](O)C(C)(C)COP(=O)([O-])OP(=O)([O-])OC[C@H]1O[C@@H](N2C=NC3=C(N)N=CN=C32)[C@H](O)[C@@H]1OP(=O)([O-])[O-]
- sn-glycerol 3-phosphate (MNXM66; chebi:57597), C3H7O6P, charge -2, SMILES O=P([O-])([O-])OC[C@H](O)CO
- CoA (MNXM727276; chebi:57287), C21H32N7O16P3S, charge -4, SMILES CC(C)(COP(=O)([O-])OP(=O)([O-])OC[C@H]1O[C@@H](N2C=NC3=C2N=CN=C3N)[C@H](O)[C@@H]1OP(=O)([O-])[O-])[C@@H](O)C(=O)NCCC(=O)NCCS
- Lysophosphatidic acid (homo sapiens) (MNXM734214; biggM:alpa_hs), C21H41O7P, charge 0, SMILES CCCCCCCC/C=C\CCCCCCCC(=O)OCC(O)COP(=O)(O)O

The same reaction in each source database:
- VMH GPAM_hs: R total Coenzyme A + Glycerol 3-phosphate => 2 h + Coenzyme A + Lysophosphatidic Acid
- VMH GPAMm_hs: R total Coenzyme A + Glycerol 3-phosphate => 2 h + Coenzyme A + Lysophosphatidic Acid
